L-isoleucine biosynthesis in Prochlorococcus marinus (strain SARG / CCMP1375 / SS120)

Class: Amino-acid biosynthesis

Sub-pathway: L-isoleucine from 2-oxobutanoate
Step 2 of 4: Ketol-acid reductoisomerase (NADP(+)), gene ilvC (Pro_1389), UniProt Q7VAR8, EC 1.1.1.86
  (2R)-2,3-dihydroxy-3-methylbutanoate + NADP(+) = (2S)-2-acetolactate + NADPH + H(+) [RHEA:22068]
  (2R,3R)-2,3-dihydroxy-3-methylpentanoate + NADP(+) = (S)-2-ethyl-2-hydroxy-3-oxobutanoate + NADPH + H(+) [RHEA:13493]
  Cofactors: Mg(2+)
  Evidence for the pathway: by sequence model
Step 3 of 4: Dihydroxy-acid dehydratase, gene ilvD (Pro_0847), UniProt Q7VC95, EC 4.2.1.9
  (2R)-2,3-dihydroxy-3-methylbutanoate => 3-methyl-2-oxobutanoate + H2O [RHEA:24809]
  (2R,3R)-2,3-dihydroxy-3-methylpentanoate => (S)-3-methyl-2-oxopentanoate + H2O [RHEA:27694]
  Cofactors: [2Fe-2S] cluster, Mg(2+)
  Evidence for the pathway: by sequence model
